A KEGG ortholog group

## Functional classification
KEGG Orthology (KO) > Brite Hierarchies > Protein families: genetic information processing > Transcription factors
KEGG Orthology (KO) > Brite Hierarchies > Protein families: genetic information processing > Chromosome and associated proteins
Transcription factors > Eukaryotic type > Basic leucine zipper (bZIP) > AP-1(-like) components, Fos
Chromosome and associated proteins > Eukaryotic type > Nucleosome assembly factors > Histone chaperones > Other Histone chaperones and regulators

This ortholog is jun dimerization protein 2.
KEGG ortholog K09033
Symbol: JDP2

## Genes in model organisms
Homo sapiens (human): JDP2
Mus musculus (house mouse): Jdp2
Rattus norvegicus (rat): Jdp2
Danio rerio (zebrafish): jdp2b, jdp2a

## References
Jin C et al. Transcriptional regulation of the c-jun gene by AP-1 repressor protein JDP2 during the differentiation of F9 cells. Nucleic Acids Res Suppl 97-8 (2002) doi:10.1093/nass/2.1.97
Jin C et al. Regulation of histone acetylation and nucleosome assembly by transcription factor JDP2. Nat Struct Mol Biol 13:331-8 (2006) doi:10.1038/nsmb1063
